Angiotensin Maturation 4 (Mouse)
GO-CAM causal activity model. Organism: Mus musculus.
This pathway describes the processing of angiotensin -> angiotensin I -> angiotensin II.
wasDerivedFrom: gomodel:R-HSA-2022377
Gene products: Ace, Agt, Agtr2, Ren1

Steps, upstream to downstream:
1. metallopeptidase activity, enabled by Ace [PMID 18158355]
   angiotensin I dizwitterion => Agt
   occurs in: extracellular region [PMID 18158355]
   part of: angiotensin maturation [PMID 18158355]
2. receptor ligand activity, enabled by Agt [PMID 10425188]
   part of: angiotensin-activated signaling pathway (part of angiotensin-mediated vasodilation involved in regulation of systemic arterial blood pressure) [PMID 10425188]
   directly positively regulates (+) step 3 (Agtr2 angiotensin type II receptor activity) [PMID 10425188]
3. angiotensin type II receptor activity, enabled by Agtr2 [PMID 10425188]
   part of: angiotensin-activated signaling pathway (part of angiotensin-mediated vasodilation involved in regulation of systemic arterial blood pressure) [PMID 10425188]
4. gene expression
   output: Agt
5. aspartic-type endopeptidase activity, enabled by Ren1 [PMID 6337154]
   water + Agt => angiotensin I dizwitterion
   occurs in: extracellular region [PMID 10318840]
   part of: angiotensin maturation [PMID 6337154]